MNXR181626: alcohol dehydrogenase [NAD(P)+]

Reaction: (2E)-geranial (MNXM1368412) + NADPH (MNXM738702) = (4S)-(+)-ipsdienol (MNXM30303) + NADP(+) (MNXM5)
Not balanced or not checked.
EC numbers: 1.1.1.71 (alcohol dehydrogenase [NAD(P)(+)])

The same reaction in each source database:
- ModelSEED rxn36300 (alcohol dehydrogenase [NAD(P)+]; ALCOHOL-DEHYDROGENASE-NADP+-RXN.c.metaexp.CPD-8834_GERANIAL_NADP_NADPH; alcohol dehydrogenase [NAD(P)]; alcohol:NAD(P)+ oxidoreductase; aldehyde reductase (NADPH/NADH); retinal reductase): NADP + H+ + (-)-ipsdienol = NADPH + Geranial
